# SCF(COI1) ubiquitin ligase complex, variant CUL2-RBX1B-ASK18
Organism: Arabidopsis thaliana
Complex Portal accession: CPX-1511
Also called: CRL1 complex; Cullin-RING Ligase 1 complex; Cullin-RING ubiquitin Ligase 1 complex; Cullin-Really Interesting New Gene E3 Ligase 1; Cullin-RING E3 ubiquitin ligase 1; SCF-COI1 ubiquitin-ligase complex
Assembly: Heterotetramer

SCF(COI1) is a member of the SCF (Skp1-Cullin-F-box) E3 ubiquitin ligase family, which catalyse the last step of ubiquitination cascade, promoting transfer of ubiquitin from an E2 enzyme to form a covalent bond with a substrate lysine. It perceives jasmonate signal and degrades Jasmonate ZIM Domain (JAZ) proteins, which repress the transcription factor MYC2 (Q39204) that binds to cis-acting elements of jasmonate response genes.

Properties: CUL2 is rigid and elongated and functions as a scaffold in the complex. ASK18 binds to the N-terminal Cullin repeat region 1 of CUL2 (CR1) and acts as an adapter recruiting the F-box protein COI1 which binds jasmonate and the substrate JAZ proteins. RBX1B binds to the C-terminal cullin-homology domain of CUL2 (CH) and recruits the E2 enzyme. N-terminal tri-helical F-box motif of COI1 binds to ASK18 via its C-terminal horseshoe-shaped solenoid domain formed by 18 tandem leucine-rich repeats (LRR). The top surface of the COI1 LRR domain has three long intra-repeat loops (loop-2, loop-12 and loop-14) that are involved in hormone and polypeptide substrate binding. The short Glu200-Val220 sequence of JAZ family protein TIFY10A (Q9LMA8) functions as the JAZ1 degron. Inositol pentakisphosphate functions as a cofactor of COI1 and potentiates jasmonate perception by the complex.

Gene Ontology: SCF ubiquitin ligase complex (GO:0019005); jasmonic acid mediated signaling pathway (GO:0009867); response to jasmonic acid (GO:0009753)

Components:
jasmonates (CHEBI:24937), 1 copy
zinc(2+) (CHEBI:29105), 3 copies
COI1 (Coronatine-insensitive protein 1, UniProt O04197), 1 copy
RBX1B (RING-box protein 1b, UniProt Q9M2B0), 1 copy
CUL2 (Cullin-2, UniProt Q9SRZ0), 1 copy
ASK18 (SKP1-like protein 18, UniProt Q9SY65), 1 copy

EC: 2.3.2.27
Evidence: biological system reconstruction evidence based on inference from background scientific knowledge used in manual assertion (ECO:0005547)
References: PMID 21554755, PMID 20927106